CFT1 (SGD:S000002709)
GO-CAM causal activity model. Organism: Saccharomyces cerevisiae S288C.

Annotated activities:
- CFT1 has RNA binding [direct assay: PMID 9099738]
- CFT1 acts in termination of RNA polymerase II transcription [mutant phenotype: PMID 12145212]
Other statements:
- CFT1 (located in mitochondrion) [high throughput direct assay: PMID 16823961]
- CFT1 (located in nucleus) [high throughput direct assay: PMID 22842922]
- CFT1 (part of mRNA cleavage and polyadenylation specificity factor complex) [direct assay: PMID 12819204]